Deposition of energy leading to population decline via DNA oxidation and oocyte apoptosis
Adverse outcome pathway 311, AOP-Wiki. Short name: Energy deposition leading to population decline via DNA oxidation and oocyte apoptosis

Events in order:
1. Molecular initiating event: Deposition of Energy [molecular level]
2. Key event: Increase, Reactive oxygen species [cellular level]
3. Key event: Increase, Oxidative DNA damage [molecular level]
4. Key event: Increase, Oocyte apoptosis [cellular level]
5. Key event: Decrease, Oogenesis [organ level]
6. Adverse outcome: Reduction, Cumulative fecundity and spawning [individual level]
7. Adverse outcome: Decrease, Population growth rate [population level]

Causal links:
- Deposition of Energy -> Increase, Reactive oxygen species (adjacent)
- Increase, Reactive oxygen species -> Increase, Oxidative DNA damage (adjacent)
- Increase, Oxidative DNA damage -> Increase, Oocyte apoptosis (adjacent)
- Increase, Oocyte apoptosis -> Decrease, Oogenesis (adjacent)
- Decrease, Oogenesis -> Reduction, Cumulative fecundity and spawning (adjacent)
- Reduction, Cumulative fecundity and spawning -> Decrease, Population growth rate (adjacent)

Prototypical stressors: Gamma radiation

Taxa (evidence): Daphnia magna, fish
Life stages: Adult, reproductively mature
Sex: Female

Evidence for chemical initiation (Deposition of Energy):
It is well documented that ionizing radiation( (eg. X-rays, gamma, photons, alpha, beta, neutrons, heavy ions) leads to energy deposition on the atoms and molecules of the substrate. Many studies, have demonstrated that the type of radiation and distance from source has an impact on the pattern of energy deposition (Alloni, et al. 2014). High linear energy transfer (LET) radiation has been associated with higher-energy deposits (Liamsuwan et al., 2014) that are more densely-packed and cause more complex effects within the particle track (Hada and Georgakilas, 2008; Okayasu, 2012ab; Lorat et al., 2015; Nikitaki et al., 2016) in comparison to low LET radiation. Parameters such as mean lineal energy, dose mean lineal energy, frequency mean specific energy and dose mean specific energy can impact track structure of the traversed energy into a medium (Friedland et al., 2017). The detection of energy deposition by ionizing radiation can be demonstrated with the use of fluorescent nuclear track detectors (FNTDs). FNTDs used in conjunction with fluorescent microscopy, are able to visualize radiation tracks produced by ionizing radiation (Niklas et al., 2013; Kodaira et al., 2015; Sawakuchi and Akselrod, 2016). In addition, these FNTD chips can quantify the LET of primary and secondary radiation tracks up to 0.47 keV/um (Sawakuchi and Akselrod, 2016). This co-visualization of the radiation tracks and the cell markers enable the mapping of the radiation trajectory to specific cellular compartments, and the identification of accrued damage (Niklas et al., 2013; Kodaira et al., 2015). There are no known chemical initiators or prototypes that can mimic the MIE.

Regulatory relevance (Reduction, Cumulative fecundity and spawning):
Cumulative fecundity is the most apical endpoint considered in the OECD 229 Fish Short Term Reproduction Assay. The OECD 229 assay serves as screening assay for endocrine disruption and associated reproductive impairment (OECD 2012). Fecundity is also an important apical endpoint in the Medaka Extended One Generation Reproduction Test (MEOGRT; OECD Test Guideline 240; OECD 2015).
A variety of fish life cycle tests also include cumulative fecundity as an endpoint (OECD 2008).

Regulatory relevance (Decrease, Population growth rate):
Maintenance of sustainable fish and wildlife populations (i.e., adequate to ensure long-term delivery of valued ecosystem services) is a widely accepted regulatory goal upon which risk assessments and risk management decisions are based.